Universal stress protein E (uspE, b1333, UniProt P0AAC0)

Organism: Escherichia coli K-12 MG1655
General function: single-species biofilm formation
Specific function: Required for resistance to DNA-damaging agents.

Gene Ontology
Function: bacterial-type flagellum-dependent cell motility; cellular response to hydrogen peroxide; cellular response to UV; cytoplasm; single-species biofilm formation